SynGO synapse annotation of Rps27
GO-CAM causal activity model. Organism: Mus musculus.
Rationale: 11/5/2018 Pim rule: NAS_CPLX_1 rationale: Polyribosomes are present in dendritic spines (PMID:12165474, electron microscopy). RS27 is a generally accepted constituent of the ribosome. No functions of RS27 are known independent from the ribosomal complex. Inference to term 'ribosome (GO:0005840)' part_of 'postsynapse (GO:0098794)' is trivial. C_ref CC: PMID:12165474 (dendritic spine head) P_inf CC: SynGO ID #3656 Complex membership: RS27 protein is a fixed member of the 40S ribosomal subunit complex. - Shown in crystal structure (PMID:28138070, Fig.1, name:es27) - GO annotations to "structural constituent of ribosome (GO:0003735)" (ISO and IEA). Experimental description: Title: "Comparative Study of Human and Mouse Postsynaptic Proteomes Finds High Compositional Conservation and Abundance Differences for Key Synaptic Proteins"
Gene products: Rps27

Annotated activities:
1. activity of Rps27 [author statement without traceable support, cell fractionation, mass spectrometry: PMID 23071613]
   occurs in: ribosome (part of postsynapse (part of cerebral cortex)) [PMID 23071613]

2. activity of Rps27 [author statement without traceable support, cell fractionation, mass spectrometry: PMID 23071613]
   occurs in: ribosome (part of postsynapse) [PMID 23071613]